MNXR198419: reaction in the MetaNetX namespace

Reaction: 4-[(E)-2-(3,4-dihydroxyphenyl)ethenyl]-1,7-dihydroxy-2,3,5-trioxabicyclo[2.2.2]oct-7-en-6-one (MNXM1372365) = O2 (MNXM735438) + 3-hydroxyhispidin (MNXM818692)
Mass and charge balanced.
Compounds:
- 4-[(E)-2-(3,4-dihydroxyphenyl)ethenyl]-1,7-dihydroxy-2,3,5-trioxabicyclo[2.2.2]oct-7-en-6-one (MNXM1372365; chebi:190291), C13H9O8, charge -1, SMILES O=C1OC2(/C=C/C3=CC(O)=C(O)C=C3)C=C([O-])C1(O)OO2
- O2 (MNXM735438; chebi:15379), O2, charge 0, SMILES O=O
- 3-hydroxyhispidin (MNXM818692; chebi:190289), C13H9O6, charge -1, SMILES O=C1OC(/C=C/C2=CC(O)=C(O)C=C2)=CC([O-])=C1O

The same reaction in each source database:
- MetaCyc RXN-19087: 3-hydroxyhispidin + dioxygen => 4-[(E)-2-(3,4-dihydroxyphenyl)ethenyl]-1,7-dihydroxy-2,3,5-trioxabicyclo[2.2.2]oct-7-en-6-one
- Rhea 71147: 3-hydroxyhispidin + O2 = 4-[(E)-2-(3,4-dihydroxyphenyl)ethenyl]-1,7-dihydroxy-2,3,5-trioxabicyclo[2.2.2]oct-7-en-6-one
